Shining a light on the dark proteome: Non‐canonical open reading frames and their encoded miniproteins as a new frontier in cancer biology
Shining a light on the dark proteome: Non‐canonical open reading frames and their encoded miniproteins as a new frontier in cancer biology. Zoe Posner, et al. Protein Sci. 2023 Aug;32(8):e4708. PMC10357943, F3

Miniprotein involvement in major cancer signaling pathways. Miniproteins can suppress or promote pro‐oncogenic signaling pathways in diverse manners. At the plasma membrane, AKT3‐174aa—encoded by a circular RNA isoform of AKT3—competes with p‐PDK‐1 to inhibit AKT activation. Consistent with this tumor‐suppressive function, circAKT3 is downregulated in glioblastoma (GBM) samples (Xia et al., ). Also overexpressed in GBM, C‐E‐Cad is a secreted miniprotein encoded by a circular isoform of E‐cadherin that binds the CR2 domain of EGFR to activate it (Gao et al., ). The 59aa SMIM30 miniprotein mediates the SRC/YES1 complex anchoring to the cytoplasmic surface of the plasma membrane. SRC/YES1 membrane‐anchoring enables phosphorylation and subsequent activation of the complex, which induces downstream MAPK signaling (Pang et al., ). SMIM30 is regulated by c‐MYC and overexpressed in hepatocellular carcinoma. In the cytoplasm, the tumor‐suppressive FBXW7‐185aa promotes c‐myc degradation by suppressing USP28 inhibition of the canonical FBXW7 protein (Yeh et al., ). Further, CIP2A‐BP competes with PP2A for binding to CIP2A (Guo et al., ) which prevents CIP2A stabilization, thereby inhibiting downstream AKT/NFkB pathway activation. Localized to the lysosome, the lncRNA‐encoded SPAR miniprotein interacts with v‐ATPase to prevent mTORC1 recruitment to the complex, attenuating growth‐factor‐independent mTORC1 activation (Matsumoto et al., ). Nuclear‐localized miniproteins are implicated in transcriptional regulation. For instance, SEHBP tightly binds histone H2B and interacts with scaffolding proteins that modulate chromatin accessibility, strongly suggesting a role in transcriptional regulation (Koh et al., ). Figure created with biorender.com.

Automatic matches of the figure's words to Homo sapiens gene names (unchecked): PDK1, AKT3, USP28, FBXW7, CIP2A, EGFR, STAT3, SRC, SMIM30
